Organism: Homo sapiens

Regulation collected from pathway and interaction resources:
AKT1 (RAC-alpha serine/threonine-protein kinase) inhibits [this gene product] [ACSN, BEL-Large-Corpus, BioGRID, CA1, Cui2007, HINT, HPRD, HPRD-phos, NCI-PID, PhosphoPoint, PhosphoSite, Reactome, SIGNOR, SPIKE, Wang, dbPTM, iPTMnet, phosphoELM; PMID 9065430, 11509608, 8524413, 11546794, 14645548, 14701753, 15678105, 16998585, 17505062, 19995607, 21775285, 22504172, 34941261, 11035810, 11749387, 11884598, 12054501, 18691976, 19413330, 10716737, 11085518, 11254732, 11289110, 11331582, 11340086, 11520785, 11563975, 11577096, 11583116, 11779850, 11803463, 11896604, 11956225, 12181443, 12515807, 12649200, 12890758, 14550568, 14633703, 14660586, 14744935, 14988390, 15333638, 15371448, 15710331, 15723049, 15755769, 15772344, 15805282, 15808505, 15950778, 16123357, 16188907, 16223362, 16476742, 16585200, 16767165, 16987514, 17192257, 17200115, 17386267, 18209096, 18701488, 19043530, 19117997, 19443725, 19574224, 19797085, 19914182, 19920184, 19996208, 20110348, 20233866, 20371716, 20686112, 20708687, 20739666, 21118801, 21441927, 21445305, 21464307, 21530327, 21575859, 21868755, 22497526, 22499768, 23142783, 23549785, 24632852, 24879152, 25584893, 25714023, 27331409, 32645325, 34381779, 19369195]
[this gene product] ([this gene product]) activates [this gene product] [HINT, HPRD, HPRD-phos, PhosphoSite, SIGNOR, iPTMnet; PMID 17192257, 31843895, 15592455, 17389395, 18088087, 18452278, 18767875, 19413330, 19415658, 19664994, 14570592, 15020233, 15951569, 16155008, 16493040, 18669648, 18776048, 19276087, 19362540, 19605366, 20007894, 20080974, 21049007, 21214269, 21413766, 22964224, 23874979, 24003220, 24260357, 24298013, 24670416, 25171405, 25278378, 25850435, 27184836, 27362937, 18701488]
AXIN1 (Axin-1) activates [this gene product] [CA1, Cui2007, HINT, IntAct, SPIKE; PMID 10196136, 11707456, 9482734, 9501208, 9601641, 17318175, 33961781, 35271311, 36812145]
PRKCA (Protein kinase C alpha type) inhibits [this gene product] [CA1, Cui2007, HINT, HPRD, HPRD-phos, PhosphoPoint, PhosphoSite, SIGNOR, Wang, iPTMnet, phosphoELM; PMID 1324914, 14556709, 11035810, 11749387, 11884598, 12054501, 18691976, 19413330, 8524413]
SGK1 (Serine/threonine-protein kinase Sgk1) acts on [this gene product] [HPRD, HPRD-phos, NetworKIN, PhosphoPoint, PhosphoSite, iPTMnet, phosphoELM; PMID 11035810, 11749387, 11884598, 12054501, 18691976, 19413330, 16543730, 15733869, 17570479]
PPP2R5C (Serine/threonine-protein phosphatase 2A 56 kDa regulatory subunit gamma isoform) activates [this gene product] [ACSN, CA1, Cui2007, Wang; PMID 10026142, 10995457, 16680151, 18042541, 18559511, 19131971, 11897496, 8524413]
PRKACA (cAMP-dependent protein kinase catalytic subunit alpha) inhibits [this gene product] [HINT, HPRD, HPRD-phos, PhosphoPoint, PhosphoSite, SIGNOR, iPTMnet, phosphoELM; PMID 11035810, 35271311, 11749387, 11884598, 12054501, 18691976, 19413330, 8524413]
SGK3 (Serine/threonine-protein kinase Sgk3) inhibits [this gene product] [HPRD, HPRD-phos, PhosphoPoint, PhosphoSite, SIGNOR, iPTMnet, phosphoELM; PMID 11035810, 11749387, 11884598, 12054501, 18691976, 19413330, 16543730, 8524413]
PRKCB (Protein kinase C beta type) inhibits [this gene product] [HPRD, HPRD-phos, PhosphoPoint, PhosphoSite, SIGNOR, iPTMnet, phosphoELM; PMID 11035810, 11749387, 11884598, 12054501, 18691976, 19413330, 8524413]
PRKCD (Protein kinase C delta type) inhibits [this gene product] [HPRD, HPRD-phos, PhosphoPoint, PhosphoSite, SIGNOR, iPTMnet, phosphoELM; PMID 11035810, 11749387, 11884598, 12054501, 18691976, 19413330, 8524413]
PRKCG (Protein kinase C gamma type) inhibits [this gene product] [HPRD, HPRD-phos, PhosphoPoint, PhosphoSite, SIGNOR, iPTMnet, phosphoELM; PMID 11035810, 11749387, 11884598, 12054501, 18691976, 19413330, 8524413]
PRKD3 (Serine/threonine-protein kinase D3) acts on [this gene product] [HPRD, HPRD-phos, PhosphoPoint, PhosphoSite, iPTMnet, phosphoELM; PMID 11035810, 11749387, 11884598, 12054501, 18691976, 19413330, 8524413]
PPP2R5A (Serine/threonine-protein phosphatase 2A 56 kDa regulatory subunit alpha isoform) activates [this gene product] [ACSN, Wang; PMID 10026142, 10995457, 16680151, 18042541, 18559511, 19131971]
PPP2R5D (Serine/threonine-protein phosphatase 2A 56 kDa regulatory subunit delta isoform) activates [this gene product] [ACSN, Wang; PMID 10026142, 10995457, 16680151, 18042541, 18559511, 19131971]
AXIN2 (Axin-2) acts on [this gene product] [ACSN, HINT, IntAct; PMID 15611123, 22322943, 22745173, 30824926, 33961781]
CAPN1 (Calpain-1 catalytic subunit) activates [this gene product] [ACSN, SIGNOR; PMID 16129881, 17593948, 21266584, 21670566, 25969760]
CAPN2 (Calpain-2 catalytic subunit) activates [this gene product] [ACSN, SIGNOR; PMID 16129881, 17593948, 21266584, 21670566, 25969760]
CAPN3 (Calpain-3) activates [this gene product] [ACSN, SIGNOR; PMID 16129881, 17593948, 21266584, 21670566, 25969760]
AKT2 (RAC-beta serine/threonine-protein kinase) inhibits [this gene product] [ACSN, REACH, Reactome, SIGNOR, Wang; PMID 9065430, 29309927, 16023596]
FRAT1 (Proto-oncogene FRAT1) inhibits [this gene product] [Cui2007, HINT, IntAct, Wang; PMID 10481074, 26496610, 33961781]
GSK3B (Glycogen synthase kinase-3 beta) activates [this gene product] [Cui2007, HINT, REACH, Wang; PMID 33961781, 35271311, 25935310]
IKBKE (Inhibitor of nuclear factor kappa-B kinase subunit epsilon) acts on [this gene product] [PhosphoSite, REACH, Sparser, iPTMnet; PMID 23142783, 30223576]
RPS6KA3 (Ribosomal protein S6 kinase alpha-3) inhibits [this gene product] [HPRD, NetworKIN, PhosphoSite, SIGNOR, iPTMnet, phosphoELM; PMID 17570479, 11583116]
AKT3 (RAC-gamma serine/threonine-protein kinase) inhibits [this gene product] [ACSN, Cui2007, KEGG, Reactome, Wang; PMID 9065430]
CAMK2B (Calcium/calmodulin-dependent protein kinase type II subunit beta) inhibits [this gene product] [SIGNOR, iPTMnet; PMID 20841359]
ILK (Scaffold protein ILK) inhibits [this gene product] [CA1, Cui2007, Wang; PMID 9736715]
PRKCH (Protein kinase C eta type) inhibits [this gene product] [HPRD, PhosphoSite, SIGNOR, iPTMnet, phosphoELM; PMID 11884598]
PRKCH (PRKCH upstream open reading frame 2) inhibits [this gene product] [HPRD, PhosphoSite, SIGNOR, iPTMnet, phosphoELM; PMID 11884598]
PRKCZ (Protein kinase C zeta type) activates [this gene product] [HPRD, PhosphoPoint, Wang; PMID 11481324]
Signalling regulators without a cited paper, each activates [this gene product]: CSNK1A1, CSNK1G1, DVL1 [Wang]
Signalling regulators without a cited paper, each acts on [this gene product]: PDK1, PRKCE, PRKX, PRKY [HPRD, PhosphoSite, phosphoELM]
Signalling regulators without a cited paper, each activates (majority of sources) or inhibits [this gene product]: PMP2 [Cui2007, Wang]
CREB1 (Cyclic AMP-responsive element-binding protein 1) induces transcription of [this gene product] [TRRUST, DoRothEA confidence D; PMID 11579131]
NFKB1 (Nuclear factor NF-kappa-B p105 subunit) induces transcription of [this gene product] [TRRUST, DoRothEA confidence D; PMID 11579131]
RELA (Transcription factor p65) induces transcription of [this gene product] [ARACNe-GTEx, TRRUST, DoRothEA confidence D; PMID 11579131]
Transcription factors without a cited paper, each regulates transcription of [this gene product]: CEBPA [PAZAR, RegNetwork, TRED, DoRothEA confidence A]
Phosphorylation at Ser21 by AKT1 [BEL-Large-Corpus, HPRD, KEA, NCI-PID, PhosphoSite, Reactome, SIGNOR, dbPTM, phosphoELM; PMID 11035810, 11749387, 11884598, 12054501, 18691976, 19413330, 8524413, 17192257, 19369195]; SGK3 [HPRD, KEA, PhosphoSite, SIGNOR, phosphoELM; PMID 11035810, 11749387, 11884598, 12054501, 18691976, 19413330, 8524413, 16543730]; SGK1 [HPRD, KEA, PhosphoSite, phosphoELM; PMID 11035810, 11749387, 11884598, 12054501, 18691976, 19413330, 15733869, 17570479]; PRKCD [HPRD, KEA, PhosphoSite, SIGNOR, phosphoELM; PMID 11035810, 11749387, 11884598, 12054501, 18691976, 19413330, 8524413]; PRKCB [HPRD, KEA, PhosphoSite, SIGNOR, phosphoELM; PMID 11035810, 11749387, 11884598, 12054501, 18691976, 19413330, 8524413]; PRKACA [HPRD, KEA, PhosphoSite, SIGNOR, phosphoELM; PMID 11035810, 11749387, 11884598, 12054501, 18691976, 19413330, 8524413]; PRKCA [HPRD, KEA, PhosphoSite, SIGNOR, phosphoELM; PMID 11035810, 11749387, 11884598, 12054501, 18691976, 19413330, 8524413]; PRKCG [HPRD, KEA, PhosphoSite, SIGNOR, phosphoELM; PMID 11035810, 11749387, 11884598, 12054501, 18691976, 19413330, 8524413]; PRKD3 [HPRD, KEA, PhosphoSite, phosphoELM; PMID 11035810, 11749387, 11884598, 12054501, 18691976, 19413330, 8524413]; RPS6KA3 [HPRD, KEA, PhosphoSite, SIGNOR, phosphoELM; PMID 17570479, 11583116]; IKBKE [PhosphoSite, REACH, Sparser; PMID 23142783, 30223576]; CAMK2B [SIGNOR; PMID 20841359]; PRKCH [HPRD, PhosphoSite, SIGNOR, phosphoELM; PMID 11884598]; PRKCH [HPRD, PhosphoSite, SIGNOR, phosphoELM; PMID 11884598]; PRKX [HPRD, PhosphoSite, phosphoELM]; PRKY [HPRD, PhosphoSite, phosphoELM]; PDK1 [HPRD, PhosphoSite, phosphoELM]; PRKCE [HPRD, PhosphoSite, phosphoELM]
Phosphorylation at Ser278 by [this gene product] [HPRD, KEA, PhosphoSite; PMID 17192257]
Phosphorylation at Tyr279 by [this gene product] [HPRD, KEA, PhosphoSite, RLIMS-P, SIGNOR, Sparser, phosphoELM; PMID 15592455, 17389395, 18088087, 18452278, 18767875, 19413330, 19415658, 19664994, 17192257, 18701488, 23192081, 29515000]
Binding partners, no direction known: APC [Cui2007, Wang]; DEAF1 [HINT, IntAct; PMID 20368287, 30824926]; FBXO42 [HINT, IntAct; PMID 30824926, 33961781]; FRAT2 [CA1, Cui2007, Wang; PMID 11707456, 15073180]; GSKIP [HINT, IntAct, Lit-BM-17; PMID 20368287, 33961781, 35271311, 23602568]; HSP90AB1 [HINT, IntAct, Lit-BM-17; PMID 30824926, 22939624]

Intercellular roles and location: intracellular, receptor
SIGNOR pathways: Alzheimer
NetPath pathways: B cell receptor (BCR); Brain-derived neurotrophic factor (BDNF); Epidermal growth factor receptor (EGFR); Ghrelin; Interleukin-3 (IL-3); Interleukin-5 (IL-5); Interleukin-7 (IL-7); Kit Receptor; Leptin; Wnt
SignaLink pathways: Notch; Receptor tyrosine kinase

Target: GSK3A
Identifier: P49840
Protein name: Glycogen synthase kinase-3 alpha